Organism: Homo sapiens
Source: iPTMnet

Substrates (phosphorylation sites) (1):
- NCOA3 (nuclear receptor coactivator 3): Y1357 (PRO); PMID 18765637

Enzyme: PR:P00519-1
